MCMBP (minichromosome maintenance complex binding protein)
Signalling relations curated in SPIKE. Organism: Homo sapiens.

- Upstream: MYC activates (+) MCMBP by transcription regulation. MYC putative target genes [Zeller 2006, PMID 17093053]
- Interacts with: TECPR1 (IP) [PMID 20562859]; DDIT3 (Y2H) [PMID 16189514, 17145710]; ATG10 (IP) [PMID 20562859]